Proposed model for ER-stress-induced AR decrease
Endoplasmic reticulum stress inhibits AR expression via the PERK/eIF2α/ATF4 pathway in luminal androgen receptor triple-negative breast cancer and prostate cancer. Xiaoli Li, et al. NPJ Breast Cancer. 2022;8:2. PMC8748692, F9

ER-stress activates PERK/ATF4 signaling pathway, then nuclear transcription factor ATF4 binds to the AR promoter region to inhibit AR promoter activity, resulting in suppression of AR expression. Endoplasmic reticulum is abbreviated as ER.

Candidate Homo sapiens genes, from OCR of the figure and alias matching: ELF2, ATF4, AR
Candidate Mus musculus genes, from OCR of the figure and alias matching: Elf2, Atf4, Ar
